A KEGG ortholog group

[Functional classification]
  KEGG Orthology (KO) > Brite Hierarchies > Protein families: genetic information processing > Transcription factors
  Transcription factors > Prokaryotic type > Other transcription factors > Others

The ortholog described above: hut operon positive regulatory protein
KEGG ortholog K09683
Symbol: hutP

[Genes in model organisms]
  Bacillus subtilis subsp. subtilis 168: hutP

[References]
  Oda M et al. Cloning and nucleotide sequences of histidase and regulatory genes in the Bacillus subtilis hut operon and positive regulation of the operon. J Bacteriol 170:3199-205 (1988) PMID:2454913
  Kumarevel TS et al. Identification of important chemical groups of the hut mRNA for HutP interactions that regulate the hut operon in Bacillus subtilis. Nucleic Acids Res 32:3904-12 (2004) doi:10.1093/nar/gkh725
